An immunogenetic view of COVID-19
An immunogenetic view of COVID-19. Vitor R. C. Aguiar, et al. Genet Mol Biol. 2021;44(1 Suppl 1):e20210036. PMC8388242, F3

Predicted HLA involvement in T cell, B cell, and NK cell responses to SARS-CoV-2 infection. Left: T and B cells are central to adaptive immunity, whose effectivity is influenced by the individual’s HLA genotype. (1a) Dendritic cells (DC) present viral peptides bound to HLA Ia and HLA II to, respectively, CD8+ and CD4+ T cell clones displaying specific TCR. (1b) The effector cytotoxic CD8+ T cell recognizes the infected target cell by interaction of its specific receptor (TCR) with HLA Ia/peptide on the target and lyses the infected cell. (2a) B cells bind viral antigens through specific membrane immunoglobulin receptors (BCR). The internalized antigens go through the class II pathway and HLA II plus viral peptide displayed at the B cell membrane are recognized by the previously primed helper CD4+ T cell to activate the B cells. (2b) The activated B cells differentiate in antibody-secreting plasma cells. The neutralizing specific antibodies bind to the virus’s antigen, blocking the viral entry into the cell. Other types of antibodies (not shown) may bind to viral antigens at the surface of infected cells to recruit NK cells or trigger the complement cascade. Besides, all the cell-cell interactions indicated in this schematic view depend on signals by accessory membrane molecules (not shown) and soluble factors such as interferons and specific sets of cytokines. Right: The natural killer cells (NKc) are important players in innate immunity. NKc repertoires differ among individuals due to the high polymorphism ofKIRandHLAclass I, resulting in differential susceptibility to infection and disease. (3a) Each individual has numerous NK cell clones that differ for the number and types of inhibitory and activating KIR receptors. (3b) During NKc development, the high-affinity binding of inhibitory KIRs (iKIR) with HLA class I (HLA I) enhances the functions of NKc through a process known as licensing. The strength of the interactions depends on the individual’s HLA and KIR genotype and dictates the efficiency of mature NK effector function. (4a) The KIR/HLA I interaction inhibits apoptosis of the infected cells even in the presence of activating interactions, especially of NKc licensed by strong interactions; (4b) signaling by the activating receptor/ligand leads to apoptosis of the infected target cell when HLA I is absent; (4c) strong activating signals may overcome the iKIR/HLA I interaction especially if this interaction is weak, resulting in apoptosis of the target. Moreover, in severe COVID-19, NKc often are reduced in number and dysregulated. Figure created with Biorender.
